NAD(+) biosynthesis in Lactiplantibacillus plantarum (strain ATCC BAA-793 / NCIMB 8826 / WCFS1) (Lactobacillus plantarum)

Class: Cofactor biosynthesis

Sub-pathway: deamido-NAD(+) from nicotinate D-ribonucleotide
Step 1 of 1: Probable nicotinate-nucleotide adenylyltransferase, gene nadD (lp_1530), UniProt Q88WT5, EC 2.7.7.18
  nicotinate beta-D-ribonucleotide + ATP + H(+) = deamido-NAD(+) + diphosphate [RHEA:22860]
  Function: Catalyzes the reversible adenylation of nicotinate mononucleotide (NaMN) to nicotinic acid adenine dinucleotide (NaAD).
  Evidence for the pathway: by sequence model

Sub-pathway: NAD(+) from deamido-NAD(+) (ammonia route)
Step 1 of 1: NH(3)-dependent NAD(+) synthetase, gene nadE (lp_0566), UniProt Q88Z14, EC 6.3.1.5
  deamido-NAD(+) + NH4(+) + ATP = AMP + diphosphate + NAD(+) + H(+) [RHEA:21188]
  Evidence for the pathway: by sequence model
